Reaction: CO2 + 2-Methyl-1-hydroxypropyl-ThPP = thiamine diphosphate + 3-methyl-2-oxobutanoate
Not balanced or not checked.
Compounds:
- CO2 (MNXM13; chebi:16526), CO2, charge 0, SMILES O=C=O
- 2-Methyl-1-hydroxypropyl-ThPP (MNXM739355; biggM:2mhop)
- thiamine diphosphate (MNXM256; chebi:58937), C12H16N4O7P2S, charge -2, SMILES CC1=NC(N)=C(C[N+]2=CSC(CCOP(=O)([O-])OP(=O)([O-])[O-])=C2C)C=N1
- 3-methyl-2-oxobutanoate (MNXM732866; chebi:11851), C5H7O3, charge -1, SMILES CC(C)C(=O)C(=O)[O-]

The same reaction in each source database:
- BiGG: CO2 CO2 + 2-Methyl-1-hydroxypropyl-ThPP = 3-Methyl-2-oxobutanoate + H+ + Thiamine diphosphate

Names: 3-methyl-2-oxobutanoate dehydrogenase; 3-methyl-2-oxobutanoate dehydrogenase (2-methylpropanoyl-transferring)
EC numbers: 1.2.4.4 (3-methyl-2-oxobutanoate dehydrogenase (2-methylpropanoyl-transferring))
Source identifiers: BiGG MOD
MetaNetX MNXR145674
